Henipavirus RNA-directed RNA polymerase L
KEGG ortholog K26131
Symbol: L
EC: 2.7.7.48, 3.6.1.-, 2.7.7.88, 2.1.1.375

[Functional classification]
- KEGG Orthology (KO) > Brite Hierarchies > Viral protein families > Viral proteins
- Enzymes > 2. Transferases > 2.1  Transferring one-carbon groups > 2.1.1  Methyltransferases > 2.1.1.375  NNS virus cap methyltransferase
- Enzymes > 2. Transferases > 2.7  Transferring phosphorus-containing groups > 2.7.7  Nucleotidyltransferases > 2.7.7.48  RNA-directed RNA polymerase
- Enzymes > 2. Transferases > 2.7  Transferring phosphorus-containing groups > 2.7.7  Nucleotidyltransferases > 2.7.7.88  GDP polyribonucleotidyltransferase
- Viral proteins > -ssRNA viruses > Henipavirus

[Cross-references]
- GO: 0003968 0004482

[References]
- Harcourt BH et al. Molecular characterization of the polymerase gene and genomic termini of Nipah virus. Virology 287:192-201 (2001) PMID:11504554
